Argininosuccinate lyase (gene ARGH, UniProt Q2NGN7, HMDBP12559); also called ASAL, Arginosuccinase

Organism: Methanosphaera stadtmanae DSM 3091
EC: 4.3.2.1
Domains: Lyase_1 (PF00206), ASL_C2 (PF14698)

Reactions
reaction R01086 (experimental data)

Associated metabolites
Carbamoyl

Pathways
Alanine, aspartate and glutamate metabolism (map00250); Arginine biosynthesis (map00220); Biosynthesis of amino acids (map01230); Biosynthesis of secondary metabolites (map01110); L-arginine biosynthesis

Gene Ontology
Biological process: arginine biosynthetic process via ornithine
Cellular component: cytoplasm
Molecular function: argininosuccinate lyase activity

References
PMID 16385054